Organism: Beijerinckia indica subsp. indica (strain ATCC 9039 / DSM 1715 / NCIMB 8712)

Sub-pathway: chorismate from D-erythrose 4-phosphate and phosphoenolpyruvate
Step 7 of 7: Chorismate synthase, gene aroC (Bind_1868), UniProt B2IDQ8, EC 4.2.3.5
  5-O-(1-carboxyvinyl)-3-phosphoshikimate = chorismate + phosphate [RHEA:21020]
  Cofactors: FMNH2
  Evidence for the pathway: by sequence model

Pathway: chorismate biosynthesis (metabolic intermediate biosynthesis) in Beijerinckia indica subsp. indica (strain ATCC 9039 / DSM 1715 / NCIMB 8712).
